Enzyme: 5-methylnaphthoic acid synthase
EC 2.3.1.236
Class: Transferases > Acyltransferases > Transferring groups other than aminoacyl groups
Systematic name: malonyl-CoA:acetyl-CoA malonyltransferase (5-methyl-1-naphthoic acid-forming)
Also called: AziB

Reaction:
- acetyl-CoA + 5 malonyl-CoA + 3 NADPH + 3 H+ = 5-methyl-1-naphthoate + 6 CoA + 5 CO2 + 4 H2O + 3 NADP+

Reactions in KEGG:
- Acetyl-CoA + 5 Malonyl-CoA + 3 NADPH + 3 H+ <=> 5-Methyl-1-naphthoate + 6 CoA + 5 CO2 + 4 H2O + 3 NADP+ (R11124)

Substrates:
- acetyl-CoA; malonyl-CoA; NADPH; H+

Products:
- 5-methyl-1-naphthoate; CoA; CO2; H2O; NADP+

Comment:
- A multi-domain polyketide synthase involved in the synthesis of azinomycin B in the bacterium Streptomyces griseofuscus.

Orthologs:
- 5-methylnaphthoic acid synthase (aziB, K21381)

History:
- EC 2.3.1.236 created 2014

References:
- Zhao Q et al. Characterization of the azinomycin B biosynthetic gene cluster revealing a different iterative type I polyketide synthase for naphthoate biosynthesis. Chem Biol 15:693-705 (2008) PMID:18635006
